Left side:
- UTP [UTP(4−)]: CHEBI:46398; formula C9H11N2O15P3, charge -4; SMILES O=c1ccn([C@@H]2O[C@H](COP(=O)([O-])OP(=O)([O-])OP(=O)([O-])[O-])[C@@H](O)[C@H]2O)c(=O)[nH]1
- ATP [ATP(4−)]: CHEBI:30616; formula C10H12N5O13P3, charge -4; SMILES Nc1ncnc2c1ncn2[C@@H]1O[C@H](COP(=O)([O-])OP(=O)([O-])OP(=O)([O-])[O-])[C@@H](O)[C@H]1O
Right side:
- 2',3'-cUAMP [2'3'-cUAMP(2−)]: CHEBI:228269; formula C19H21N7O14P2, charge -2; SMILES Nc1ncnc2c1ncn2[C@@H]1O[C@@H]2COP(=O)([O-])O[C@@H]3[C@H](O)[C@@H](COP(=O)([O-])O[C@H]2[C@H]1O)O[C@H]3n1ccc(=O)[nH]c1=O
- 2 x diphosphate [diphosphate(3−)]: CHEBI:33019; formula HO7P2, charge -3; SMILES O=P([O-])([O-])OP(=O)([O-])O
Reaction SMILES (left to right): O=C1C=CN([C@@H]2O[C@H](COP(=O)([O-])OP(=O)([O-])OP(=O)([O-])[O-])[C@@H](O)[C@H]2O)C(=O)N1.NC1=NC=NC2=C1N=CN2[C@@H]1O[C@H](COP(=O)([O-])OP(=O)([O-])OP(=O)([O-])[O-])[C@@H](O)[C@H]1O>>NC1=NC=NC2=C1N=CN2[C@@H]1O[C@@H]2COP(=O)([O-])O[C@@H]3[C@H](O)[C@@H](COP(=O)([O-])O[C@H]2[C@H]1O)O[C@H]3N1C=CC(=O)NC1=O.O=P([O-])([O-])OP(=O)([O-])O.O=P([O-])([O-])OP(=O)([O-])O
Status: approved, chemically balanced.

Enzymes curated in Swiss-Prot (2 proteins, 2 organisms):
- Crassostrea virginica (Eastern oyster): cGLR1, Cyclic GMP-AMP synthase-like receptor 1 (A0A8B8BQ58; physiological direction left-to-right; experimental; PMID:37379839)
- Magallana gigas (Pacific oyster) (Crassostrea gigas): cGLR, Cyclic GMP-AMP synthase-like receptor (P0DXB9; physiological direction left-to-right; experimental; PMID:37379839)

Literature: PMID:37379839

These participants make up RHEA:78335: UTP + ATP = 2',3'-cUAMP + 2 diphosphate
